iECS88_1305: Cofactor and Prosthetic Group Biosynthesis (part 1 of 2)
Organism: Escherichia coli S88
228 reactions and 180 genes.

1. Acyl-carrier protein synthase, EC 2.7.8.7
   Apoprotein + Coenzyme A → Acyl carrier protein + H+ + Adenosine 3',5'-bisphosphate  (cytosol)
   Genes: acpT [ECS88_3878] or acpS [ECS88_2736]
   MetaNetX MNXR95403

2. 4-amino-4-deoxychorismate synthase, EC 2.6.1.85
   Chorismate + L-Glutamine → 4-amino-4-deoxychorismate + L-Glutamate  (cytosol)
   Genes: pabA [ECS88_3751] and pabB [ECS88_1864]
   Rhea 11672, 11675; KEGG R01716; MetaNetX MNXR95440

3. 4-aminobenzoate synthase, EC 4.1.3.38
   4-amino-4-deoxychorismate → 4-Aminobenzoate + H+ + Pyruvate  (cytosol)
   Genes: pabC [ECS88_1110]
   Rhea 16201, 16203; KEGG R05553; MetaNetX MNXR95436

4. Dihydropteroate synthase, EC 2.5.1.15
   4-Aminobenzoate + 6-hydroxymethyl-dihydropterin pyrophosphate → Dihydropteroate + Diphosphate  (cytosol)
   Genes: folP [ECS88_3559]
   Rhea 19950, 19949; KEGG R03067; MetaNetX MNXR140085

5. Dihydrofolate synthase, EC 6.3.2.12, 6.3.2.17
   ATP + Dihydropteroate + L-Glutamate → ADP + 7,8-Dihydrofolate + H+ + Phosphate  (cytosol)
   Genes: folC [ECS88_2462]
   Rhea 23585, 23587; KEGG R02237; MetaNetX MNXR140043

6. Dihydrofolate reductase, EC 1.5.1.3
   7,8-Dihydrofolate + H+ + Nicotinamide adenine dinucleotide phosphate - reduced ⇌ Nicotinamide adenine dinucleotide phosphate + 5,6,7,8-Tetrahydrofolate  (cytosol)
   Genes: folM [ECS88_1651] or folA [ECS88_0051]
   Rhea 15010, 15009; KEGG R00939; MetaNetX MNXR97401

7. 1-deoxy-D-xylulose 5-phosphate synthase, EC 2.2.1.7
   Glyceraldehyde 3-phosphate + H+ + Pyruvate → CO2 + 1-deoxy-D-xylulose 5-phosphate  (cytosol)
   Genes: dxs [ECS88_0415]
   Rhea 12605, 12607; KEGG R05636; MetaNetX MNXR97831

8. 1-deoxy-D-xylulose reductoisomerase, EC 1.1.1.267
   1-deoxy-D-xylulose 5-phosphate + H+ + Nicotinamide adenine dinucleotide phosphate - reduced → 2-C-methyl-D-erythritol 4-phosphate + Nicotinamide adenine dinucleotide phosphate  (cytosol)
   Genes: dxr [ECS88_0183]
   Rhea 13720, 13717; KEGG R05688; MetaNetX MNXR97830

9. 2-C-methyl-D-erythritol 4-phosphate cytidylyltransferase, EC 2.7.7.60
   2-C-methyl-D-erythritol 4-phosphate + CTP + H+ → 4-(cytidine 5'-diphospho)-2-C-methyl-D-erythritol + Diphosphate  (cytosol)
   Genes: ispD [ECS88_3017]
   Rhea 13430, 13429; KEGG R05633; MetaNetX MNXR96807

10. 4-(cytidine 5'-diphospho)-2-C-methyl-D-erythritol kinase, EC 2.7.1.148
   4-(cytidine 5'-diphospho)-2-C-methyl-D-erythritol + ATP → 2-phospho-4-(cytidine 5'-diphospho)-2-C-methyl-D-erythritol + ADP + H+  (cytosol)
   Genes: ispE [ECS88_1276]
   Rhea 18437, 18440; KEGG R05634; MetaNetX MNXR96558

11. 2-C-methyl-D-erythritol 2,4-cyclodiphosphate synthase, EC 4.6.1.12
   2-phospho-4-(cytidine 5'-diphospho)-2-C-methyl-D-erythritol → 2-C-methyl-D-erythritol 2,4-cyclodiphosphate + CMP  (cytosol)
   Genes: ispF [ECS88_3016]
   Rhea 23864, 23867; KEGG R05637; MetaNetX MNXR101424

12. 2C-methyl-D-erythritol 2,4 cyclodiphosphate dehydratase
   2-C-methyl-D-erythritol 2,4-cyclodiphosphate + 2 Flavodoxin reduced + H+ → 2 Flavodoxin semi oxidized + 1-hydroxy-2-methyl-2-(E)-butenyl 4-diphosphate + H2O  (cytosol)
   Genes: (fldB [ECS88_3175] and ispG [ECS88_2691]) or (fldA [ECS88_0721] and ispG [ECS88_2691])
   MetaNetX MNXR101450

13. 1-hydroxy-2-methyl-2-(E)-butenyl 4-diphosphate reductase (dmpp), EC 1.17.1.2
   1-hydroxy-2-methyl-2-(E)-butenyl 4-diphosphate + H+ + Nicotinamide adenine dinucleotide - reduced → Dimethylallyl diphosphate + H2O + Nicotinamide adenine dinucleotide  (cytosol)
   Genes: ispH [ECS88_0028]
   MetaNetX MNXR97524

14. Dimethylallyltranstransferase, EC 2.5.1.1
   Dimethylallyl diphosphate + Isopentenyl diphosphate → Geranyl diphosphate + Diphosphate  (cytosol)
   Genes: ispA [ECS88_0416]
   Rhea 22410, 22409; KEGG R01658; MetaNetX MNXR97512

15. Geranyltranstransferase, EC 2.5.1.10
   Geranyl diphosphate + Isopentenyl diphosphate → Farnesyl diphosphate + Diphosphate  (cytosol)
   Genes: ispA [ECS88_0416]
   Rhea 19361, 19364; KEGG R02003; MetaNetX MNXR99634

16. Heme O synthase, EC 2.5.1.-
   Farnesyl diphosphate + H2O + Protoheme → Heme O + Diphosphate  (cytosol)
   Genes: cyoE [ECS88_0424]
   Rhea 28073, 28070; KEGG R07411; MetaNetX MNXR100596

17. Octaprenyl pyrophosphate synthase, EC 2.5.1.90
   Farnesyl diphosphate + 5 Isopentenyl diphosphate → All-trans-Octaprenyl diphosphate + 5 Diphosphate  (cytosol)
   Genes: ispB [ECS88_3569]
   Rhea 27801, 27799; KEGG R09248; MetaNetX MNXR102153

18. 1,4-dihydroxy-2-naphthoate octaprenyltransferase, EC 2.5.1.74
   1,4-Dihydroxy-2-naphthoate + H+ + All-trans-Octaprenyl diphosphate → 2-Demethylmenaquinol 8 + CO2 + Diphosphate  (cytosol)
   Genes: menA [ECS88_4380]
   Rhea 30101, 30100; MetaNetX MNXR97408

19. S-adenosylmethione:2-demthylmenaquinole methyltransferase (menaquinone 8), EC 2.1.1.163
   2-Demethylmenaquinol 8 + S-Adenosyl-L-methionine → S-Adenosyl-L-homocysteine + H+ + Menaquinol 8  (cytosol)
   Genes: ubiE [ECS88_4283]
   Rhea 30064, 30063; MetaNetX MNXR95819

20. Hydroxybenzoate octaprenyltransferase, EC 2.5.1.39
   4-Hydroxybenzoate + All-trans-Octaprenyl diphosphate → 3-Octaprenyl-4-hydroxybenzoate + Diphosphate  (cytosol)
   Genes: ubiA [ECS88_4513]
   Rhea 27783, 27785; KEGG R05615; MetaNetX MNXR100566

21. Octaprenyl-hydroxybenzoate decarboxylase, EC 4.1.1.98
   3-Octaprenyl-4-hydroxybenzoate + H+ → 2-Octaprenylphenol + CO2  (cytosol)
   Genes: ubiD [ECS88_4291] and ubiX [ECS88_2458]
   Rhea 27778, 27780; KEGG R04986; MetaNetX MNXR102201

22. 2-Octaprenylphenol hydroxylase
   2-Octaprenylphenol + 0.5 O2 → 2-Octaprenyl-6-hydroxyphenol  (cytosol)
   Genes: ubiB [ECS88_4285]
   MetaNetX MNXR102203

23. 2-octaprenyl-6-hydroxyphenol methylase, EC 2.1.1.222
   2-Octaprenyl-6-hydroxyphenol + S-Adenosyl-L-methionine → 2-Octaprenyl-6-methoxyphenol + S-Adenosyl-L-homocysteine + H+  (cytosol)
   Genes: ubiG [ECS88_2380]
   Rhea 27772, 27773; KEGG R04988; MetaNetX MNXR102170

24. 2-octaprenyl-6-methoxyphenol hydroxylase
   2-Octaprenyl-6-methoxyphenol + 0.5 O2 → 2-Octaprenyl-6-methoxy-1,4-benzoquinol  (cytosol)
   Genes: ubiH [ECS88_3187]
   MetaNetX MNXR138671

25. 2-Octaprenyl-6-methoxy-benzoquinol methylase, EC 2.1.1.201
   2-Octaprenyl-6-methoxy-1,4-benzoquinol + S-Adenosyl-L-methionine → 2-Octaprenyl-3-methyl-6-methoxy- 1,4-benzoquinol + S-Adenosyl-L-homocysteine + H+  (cytosol)
   Genes: ubiE [ECS88_4283]
   Rhea 27774, 27777; MetaNetX MNXR115030

26. 2-Octaprenyl-3-methyl-6-methoxy-1,4-benzoquinol hydroxylase
   2-Octaprenyl-3-methyl-6-methoxy- 1,4-benzoquinol + 0.5 O2 → 2-Octaprenyl-3-methyl-5-hydroxy-6-methoxy-1,4-benzoquinol  (cytosol)
   Genes: ubiF [ECS88_0697]
   MetaNetX MNXR138669

27. 3-Dimethylubiquinonol 3-methyltransferase, EC 2.1.1.64
   2-Octaprenyl-3-methyl-5-hydroxy-6-methoxy-1,4-benzoquinol + S-Adenosyl-L-methionine → S-Adenosyl-L-homocysteine + H+ + Ubiquinol-8  (cytosol)
   Genes: ubiG [ECS88_2380]
   Rhea 28682, 28680; MetaNetX MNXR97527

28. 2-Octaprenyl-3-methyl-6-methoxy-1,4-benzoquinol hydroxylase (anaerobic)
   2-Octaprenyl-3-methyl-6-methoxy- 1,4-benzoquinol + 2 ATP + 3 H2O + Nicotinamide adenine dinucleotide → 2-Octaprenyl-3-methyl-5-hydroxy-6-methoxy-1,4-benzoquinol + 2 ADP + 3 H+ + Nicotinamide adenine dinucleotide - reduced + 2 Phosphate  (cytosol)
   MetaNetX MNXR138670

29. 2-octaprenyl-6-methoxyphenol hydroxylase (anaerobic)
   2-Octaprenyl-6-methoxyphenol + 2 ATP + 3 H2O + Nicotinamide adenine dinucleotide → 2-Octaprenyl-6-methoxy-1,4-benzoquinol + 2 ADP + 3 H+ + Nicotinamide adenine dinucleotide - reduced + 2 Phosphate  (cytosol)
   MetaNetX MNXR138672

30. 2-Octaprenylphenol hydroxylase (anaerobic)
   2-Octaprenylphenol + 2 ATP + 3 H2O + Nicotinamide adenine dinucleotide → 2-Octaprenyl-6-hydroxyphenol + 2 ADP + 3 H+ + Nicotinamide adenine dinucleotide - reduced + 2 Phosphate  (cytosol)
   MetaNetX MNXR102204

31. Undecaprenyl diphosphate synthase, EC 2.5.1.31
   Farnesyl diphosphate + 8 Isopentenyl diphosphate → 8 Diphosphate + Undecaprenyl diphosphate  (cytosol)
   Genes: ispU [ECS88_0184]
   MetaNetX MNXR105043

32. Isopentenyl-diphosphate D-isomerase, EC 5.3.3.2
   Isopentenyl diphosphate ⇌ Dimethylallyl diphosphate  (cytosol)
   Genes: idi [ECS88_3169]
   Rhea 23286, 23287; KEGG R01123; MetaNetX MNXR100796

33. 1-hydroxy-2-methyl-2-(E)-butenyl 4-diphosphate reductase (ipdp), EC 1.17.1.2
   1-hydroxy-2-methyl-2-(E)-butenyl 4-diphosphate + H+ + Nicotinamide adenine dinucleotide - reduced → H2O + Isopentenyl diphosphate + Nicotinamide adenine dinucleotide  (cytosol)
   Genes: ispH [ECS88_0028]
   MetaNetX MNXR100874

34. 2C-methyl-D-erythritol 2,4 cyclodiphosphate dehydratase
   2-C-methyl-D-erythritol 2,4-cyclodiphosphate + Nicotinamide adenine dinucleotide - reduced → 1-hydroxy-2-methyl-2-(E)-butenyl 4-diphosphate + H2O + Nicotinamide adenine dinucleotide  (cytosol)
   Genes: ispG [ECS88_2691]
   MetaNetX MNXR101448

35. Pyridoxine 5'-phosphate synthase
   1-deoxy-D-xylulose 5-phosphate + Nicotinamide adenine dinucleotide + O-Phospho-4-hydroxy-L-threonine → CO2 + 2 H2O + H+ + Nicotinamide adenine dinucleotide - reduced + Pyridoxine 5'-phosphate + Phosphate  (cytosol)
   Genes: pdxA [ECS88_0057] and pdxJ [ECS88_2737]
   MetaNetX MNXR102439

36. Pyridoxine 5'-phosphate oxidase (anaerboic
   Nicotinamide adenine dinucleotide + Pyridoxine 5'-phosphate → H+ + Nicotinamide adenine dinucleotide - reduced + Pyridoxal 5'-phosphate  (cytosol)
   MetaNetX MNXR102437

37. D-alanine transaminase
   D-Alanine + Pyridoxal 5'-phosphate → Pyridoxamine 5'-phosphate + Pyruvate  (cytosol)
   Genes: glyA [ECS88_2721] or ltaE [ECS88_0891]
   Rhea 28565, 28562; KEGG R01147; MetaNetX MNXR95697

38. Hypothetical enyme, EC 3.1.3.74
   H2O + Pyridoxamine 5'-phosphate → Phosphate + Pyridoxamine  (cytosol)
   Rhea 25135, 25138; KEGG R02494; MetaNetX MNXR100763

39. Pyridoxamine kinase, EC 2.7.1.35
   ATP + Pyridoxamine → ADP + H+ + Pyridoxamine 5'-phosphate  (cytosol)
   Genes: pdxK [ECS88_2608]
   Rhea 25104, 25106; KEGG R02493; MetaNetX MNXR103357

40. Pyridoxamine 5'-phosphate oxidase, EC 1.4.3.5
   H2O + O2 + Pyridoxamine 5'-phosphate → Hydrogen peroxide + Ammonium + Pyridoxal 5'-phosphate  (cytosol)
   Genes: pdxH [ECS88_1686]
   Rhea 15818, 15819; KEGG R00277; MetaNetX MNXR103355

41. Alanine transaminase
   L-Alanine + Pyridoxal 5'-phosphate → Pyridoxamine 5'-phosphate + Pyruvate  (cytosol)
   Genes: ltaE [ECS88_0891] or glyA [ECS88_2721]
   Rhea 30025, 30026; MetaNetX MNXR95699

42. Pyridoxal 5-phosphate phosphatase, EC 3.1.3.74
   H2O + Pyridoxal 5'-phosphate → Phosphate + Pyridoxal  (cytosol)
   Genes: cof [ECS88_0443] or yigL [ECS88_4254] or ybhA [ECS88_0782]
   Rhea 20536, 20535; KEGG R00173; MetaNetX MNXR103368

43. Pyridoxal kinase, EC 2.7.1.35
   ATP + Pyridoxal → ADP + H+ + Pyridoxal 5'-phosphate  (cytosol)
   Genes: pdxY [ECS88_1684] or pdxK [ECS88_2608]
   Rhea 10225, 10227; KEGG R00174; MetaNetX MNXR103361

44. Pyridoxine 5'-phosphate oxidase, EC 1.4.3.5
   O2 + Pyridoxine 5'-phosphate → Hydrogen peroxide + Pyridoxal 5'-phosphate  (cytosol)
   Genes: pdxH [ECS88_1686]
   Rhea 15151, 15149; KEGG R00278; MetaNetX MNXR102438

45. Pyridoxine 5-phosphate phosphatase, EC 3.1.3.74
   H2O + Pyridoxine 5'-phosphate → Phosphate + Pyridoxine  (cytosol)
   Genes: ybhA [ECS88_0782]
   Rhea 25114, 25113; KEGG R01911; MetaNetX MNXR102440

46. Pyridoxine kinase, EC 2.7.1.35
   ATP + Pyridoxine → ADP + H+ + Pyridoxine 5'-phosphate  (cytosol)
   Genes: pdxK [ECS88_2608]
   Rhea 25111, 25110; KEGG R01909; MetaNetX MNXR103362

47. Thiazole phosphate synthesis
   ATP + Dehydroglycine + 1-deoxy-D-xylulose 5-phosphate + H+ + IscS with bound sulfur + Nicotinamide adenine dinucleotide phosphate - reduced → 4-Methyl-5-(2-phosphoethyl)-thiazole + AMP + CO2 + 2 H2O + IscS sulfur acceptor protein + Nicotinamide adenine dinucleotide phosphate + Diphosphate  (cytosol)
   Genes: iscS [ECS88_2706] and thiF [ECS88_4453] and thiH [ECS88_4450] and thiI [ECS88_0419] and thiS [ECS88_4452]
   MetaNetX MNXR104861

48. Thiamine-phosphate diphosphorylase, EC 2.5.1.3
   2-Methyl-4-amino-5-hydroxymethylpyrimidine diphosphate + 4-Methyl-5-(2-phosphoethyl)-thiazole + H+ → Diphosphate + Thiamin monophosphate  (cytosol)
   Genes: thiE [ECS88_4454]
   Rhea 22328, 22329; KEGG R03223; MetaNetX MNXR104908

49. Thiamine-phosphate kinase, EC 2.7.4.16
   ATP + Thiamin monophosphate → ADP + Thiamine diphosphate  (cytosol)
   Genes: thiL [ECS88_0412]
   Rhea 15913, 15916; KEGG R00617; MetaNetX MNXR104907

50. Thiamin pyrophosphatase, EC 3.6.1.-, 3.6.1.15
   H2O + Thiamine diphosphate → H+ + Phosphate + Thiamin monophosphate  (cytosol)
   Genes: ymfB [ECS88_1149]
   Rhea 27998, 28000; KEGG R00615; MetaNetX MNXR104756

51. ThDP adenylyl transferase, EC 2.7.7
   ADP + H+ + Thiamine diphosphate → Adenosine thiamine triphosphate + Phosphate  (cytosol)
   Rhea 35246, 35244; MetaNetX MNXR105006

52. ISC Cysteine desulfuration
   L-Cysteine + IscS sulfur acceptor protein → L-Alanine + IscS with bound sulfur  (cytosol)
   Genes: iscS [ECS88_2706]
   MetaNetX MNXR100790

53. 8-amino-7-oxononanoate synthase, EC 2.3.1.47
   L-Alanine + Pimeloyl-[acyl-carrier protein] → 8-Amino-7-oxononanoate + Acyl carrier protein + CO2  (cytosol)
   Genes: bioF [ECS88_0793]
   KEGG R10124; MetaNetX MNXR95855

54. Adenosylmethionine-8-amino-7-oxononanoate transaminase, EC 2.6.1.62
   8-Amino-7-oxononanoate + S-Adenosyl-L-methionine ⇌ S-Adenosyl-4-methylthio-2-oxobutanoate + 7,8-Diaminononanoate  (cytosol)
   Genes: bioA [ECS88_0791]
   Rhea 16863, 16861; KEGG R03231; MetaNetX MNXR95806

55. Dethiobiotin synthase, EC 6.3.3.3
   ATP + CO2 + 7,8-Diaminononanoate → ADP + Dethiobiotin + 3 H+ + Phosphate  (cytosol)
   Genes: bioD [ECS88_0795]
   Rhea 15807, 15808; KEGG R03182; MetaNetX MNXR97180

56. Biotin synthase
   [2Fe-2S] iron-sulfur cluster + S-Adenosyl-L-methionine + Dethiobiotin → [2Fe-1S] desulfurated iron-sulfur cluster + Biotin + 5'-Deoxyadenosine + H+ + L-Methionine  (cytosol)
   Genes: bioB [ECS88_0792]
   MetaNetX MNXR96344

57. ISC [2Fe-2S] regeneration
   [2Fe-1S] desulfurated iron-sulfur cluster + IscS with bound sulfur + IscU scaffold protein → 4 H+ + IscS sulfur acceptor protein + IscU with bound [2Fe-2S] cluster  (cytosol)
   Genes: iscS [ECS88_2706] and iscU [ECS88_2705]
   MetaNetX MNXR100766

58. ISC [2Fe-2S] Synthesis II
   Flavin adenine dinucleotide reduced + 2 Fe2+ + 2 IscS with bound sulfur + IscU with bound [2Fe-2S] cluster → Flavin adenine dinucleotide oxidized + 6 H+ + 2 IscS sulfur acceptor protein + IscU with two bound [2Fe-2S] clusters  (cytosol)
   Genes: cyaY [ECS88_4230] and iscS [ECS88_2706] and iscU [ECS88_2705]
   MetaNetX MNXR100768

59. ISC [4Fe-4S] Reduction
   Flavin adenine dinucleotide reduced + 2 H+ + IscU with two bound [2Fe-2S] clusters → Flavin adenine dinucleotide oxidized + IscU with bound [4Fe-4S] cluster  (cytosol)
   Genes: iscU [ECS88_2705]
   MetaNetX MNXR100770

60. ISC [4Fe-4S] Transfer
   4 H+ + IscU with bound [4Fe-4S] cluster → [4Fe-4S] iron-sulfur cluster + IscU scaffold protein  (cytosol)
   Genes: iscA [ECS88_2704] and iscU [ECS88_2705]
   MetaNetX MNXR100771

61. Iron-sulfur cluster damage (peroxide, spontaneous)
   2 [4Fe-4S] iron-sulfur cluster + Hydrogen peroxide + 2 H+ → 2 [3Fe-4S] damaged iron-sulfur cluster + 2 Iron (Fe3+) + 2 H2O  (cytosol)
   Genes: none (spontaneous)
   MetaNetX MNXR99585

62. Iron-sulfur cluster repair
   [3Fe-4S] damaged iron-sulfur cluster + Fe2+ → [4Fe-4S] iron-sulfur cluster  (cytosol)
   Genes: ytfE [ECS88_4803]
   MetaNetX MNXR99587

63. Iron-sulfur cluster damage (nitrous oxide, spontaneous)
   2 [4Fe-4S] iron-sulfur cluster + 2 H+ + 2 Nitric oxide → 2 [3Fe-4S] damaged iron-sulfur cluster + 2 Iron (Fe3+) + H2O + Nitrous oxide  (cytosol)
   Genes: none (spontaneous)
   MetaNetX MNXR99586

64. Fe(III) reduction
   Flavin adenine dinucleotide reduced + 2 Iron (Fe3+) → Flavin adenine dinucleotide oxidized + 2 Fe2+ + 2 H+  (cytosol)
   Genes: fre [ECS88_4292]
   Rhea 30155, 30157; MetaNetX MNXR99524

65. Ferrochelatase, EC 4.99.1.1
   Fe2+ + Protoporphyrin → 2 H+ + Protoheme  (cytosol)
   Genes: hemH [ECS88_0472]
   Rhea 22585, 22586; KEGG R00310; MetaNetX MNXR99471

66. ISC [2Fe-2S] Synthesis
   Flavin adenine dinucleotide reduced + 2 Fe2+ + 2 IscS with bound sulfur + IscU scaffold protein → Flavin adenine dinucleotide oxidized + 6 H+ + 2 IscS sulfur acceptor protein + IscU with bound [2Fe-2S] cluster  (cytosol)
   Genes: cyaY [ECS88_4230] and iscS [ECS88_2706] and iscU [ECS88_2705]
   MetaNetX MNXR100767

67. ISC [2Fe-2S] Transfer
   4 H+ + IscU with bound [2Fe-2S] cluster → [2Fe-2S] iron-sulfur cluster + IscU scaffold protein  (cytosol)
   Genes: iscA [ECS88_2704] and iscU [ECS88_2705]
   MetaNetX MNXR100769

68. SUF [2Fe-2S] Synthesis
   ATP + Flavin adenine dinucleotide reduced + 2 Fe2+ + H2O + SufBCD scaffold complex + 2 SufSE with bound sulfur → ADP + Flavin adenine dinucleotide oxidized + 7 H+ + Phosphate + SufBCD with bound [2Fe-2S] cluster + 2 SufSE sulfur acceptor complex  (cytosol)
   Genes: cyaY [ECS88_4230] and sufB [ECS88_1733] and sufC [ECS88_1732] and sufD [ECS88_1731] and sufE [ECS88_1729] and sufS [ECS88_1730]
   MetaNetX MNXR104150

69. SUF [2Fe-2S] Synthesis II
   ATP + Flavin adenine dinucleotide reduced + 2 Fe2+ + H2O + SufBCD with bound [2Fe-2S] cluster + 2 SufSE with bound sulfur → ADP + Flavin adenine dinucleotide oxidized + 7 H+ + Phosphate + SufBCD with two bound [2Fe-2S] clusters + 2 SufSE sulfur acceptor complex  (cytosol)
   Genes: cyaY [ECS88_4230] and sufB [ECS88_1733] and sufC [ECS88_1732] and sufD [ECS88_1731] and sufE [ECS88_1729] and sufS [ECS88_1730]
   MetaNetX MNXR104151

70. SUF [4Fe-4S] Reduction
   Flavin adenine dinucleotide reduced + 2 H+ + SufBCD with two bound [2Fe-2S] clusters → Flavin adenine dinucleotide oxidized + SufBCD with bound [4Fe-4S] cluster  (cytosol)
   Genes: sufB [ECS88_1733] and sufC [ECS88_1732] and sufD [ECS88_1731]
   MetaNetX MNXR104171

71. SUF [4Fe-4S] Transfer
   4 H+ + SufBCD with bound [4Fe-4S] cluster → [4Fe-4S] iron-sulfur cluster + SufBCD scaffold complex  (cytosol)
   Genes: sufA [ECS88_1734] and sufB [ECS88_1733] and sufC [ECS88_1732] and sufD [ECS88_1731]
   MetaNetX MNXR104172

72. Lipoate synthase
   [4Fe-4S] iron-sulfur cluster + 2 S-Adenosyl-L-methionine + H+ + Nicotinamide adenine dinucleotide + Octanoate (protein bound) → [2Fe-2S] iron-sulfur cluster + 2 5'-Deoxyadenosine + 2 Fe2+ + Lipoate (protein bound) + 2 L-Methionine + Nicotinamide adenine dinucleotide - reduced  (cytosol)
   Genes: lipA [ECS88_0669]
   MetaNetX MNXR101090

73. 5'-deoxyadenosine nuclosidase
   5'-Deoxyadenosine + H2O → 5'-deoxyribose + Adenine  (cytosol)
   Genes: pfs [ECS88_0170]
   Rhea 29862, 29860; MetaNetX MNXR95069

74. Sirohydrochlorin ferrochelatase, EC 4.99.1.4
   Fe2+ + Sirohydrochlorin → 3 H+ + Siroheme  (cytosol)
   Genes: cysG [ECS88_3759]
   Rhea 24360, 24361; KEGG R02864; MetaNetX MNXR104375

75. SUF [2Fe-2S] regeneration
   [2Fe-1S] desulfurated iron-sulfur cluster + ATP + H2O + SufBCD scaffold complex + SufSE with bound sulfur → ADP + 5 H+ + Phosphate + SufBCD with bound [2Fe-2S] cluster + SufSE sulfur acceptor complex  (cytosol)
   Genes: sufB [ECS88_1733] and sufC [ECS88_1732] and sufD [ECS88_1731] and sufE [ECS88_1729] and sufS [ECS88_1730]
   MetaNetX MNXR104149

76. SUF [2Fe-2S] Transfer
   4 H+ + SufBCD with bound [2Fe-2S] cluster → [2Fe-2S] iron-sulfur cluster + SufBCD scaffold complex  (cytosol)
   Genes: sufA [ECS88_1734] and sufB [ECS88_1733] and sufC [ECS88_1732] and sufD [ECS88_1731]
   MetaNetX MNXR104152

77. SUF Cysteine desulfuration
   L-Cysteine + SufSE sulfur acceptor complex → L-Alanine + SufSE with bound sulfur  (cytosol)
   Genes: sufE [ECS88_1729] and sufS [ECS88_1730]
   MetaNetX MNXR104298

78. MoaD sulfuration (nadh, assumed)
   IscS with bound sulfur + MoaD Protein with bound AMP + Nicotinamide adenine dinucleotide - reduced → AMP + IscS sulfur acceptor protein + MoaD Protein with thiocarboxylate + Nicotinamide adenine dinucleotide  (cytosol)
   Genes: iscS [ECS88_2706] and moaD [ECS88_0801]
   MetaNetX MNXR101682

79. Molybdopterin synthase
   Cyclic pyranopterin monophosphate + Copper + 2 MoaD Protein with thiocarboxylate → 5 H+ + 2 MoaD Protein with carboxylate + Molybdopterin  (cytosol)
   Genes: moaD [ECS88_0801] and moaE [ECS88_0802]
   MetaNetX MNXR143253

80. Molybdopterin synthase sulfurylase
   ATP + H+ + MoaD Protein with carboxylate → MoaD Protein with bound AMP + Diphosphate  (cytosol)
   Genes: moeB [ECS88_0843]
   MetaNetX MNXR101736

81. Molybdopterin adenylyltransferase, EC 2.7.7.75
   ATP + H+ + Molybdopterin → Adenylated molybdopterin + Diphosphate  (cytosol)
   Genes: mogA [ECS88_0010]
   Rhea 31333, 31334; KEGG R09726; MetaNetX MNXR101730

82. Tungsten bispterin cofactor synthase
   Adenylated molybdopterin + Tungsten binding cofactor → AMP + Tungsten bispterin cofactor + Copper  (cytosol)
   Genes: moeA [ECS88_0844]
   MetaNetX MNXR138151

83. Tungsten bispterin guanine dinucleotide synthase (single GDP)
   Tungsten bispterin cofactor + GTP + H+ → Tungsten bispterin cofactor mono-guanine dinucleotide + Diphosphate  (cytosol)
   Genes: mobA [ECS88_4307] or (mobA [ECS88_4307] and mobB [ECS88_4306])
   MetaNetX MNXR96356

84. Tungsten bispterin guanine dinucleotide synthase
   Tungsten bispterin cofactor mono-guanine dinucleotide + GTP + H+ → Tungsten bispterin cofactor guanine dinucleotide + Diphosphate  (cytosol)
   Genes: mobA [ECS88_4307] or (mobA [ECS88_4307] and mobB [ECS88_4306])
   MetaNetX MNXR96357

85. Bis-molybdenum cofactor synthase
   Molybdenum cofactor + Adenylated molybdopterin → AMP + Bis-molybdenum cofactor + Copper  (cytosol)
   Genes: moeA [ECS88_0844]
   MetaNetX MNXR138144

86. Bis-molybdopterin guanine dinucleotide synthase (single GDP)
   Bis-molybdenum cofactor + GTP + H+ → Bis-molybdopterin mono-guanine dinucleotide + Diphosphate  (cytosol)
   Genes: mobA [ECS88_4307] or (mobA [ECS88_4307] and mobB [ECS88_4306])
   MetaNetX MNXR96315

87. Bis-molybdopterin guanine dinucleotide synthase
   Bis-molybdopterin mono-guanine dinucleotide + GTP + H+ → Bis-molybdopterin guanine dinucleotide + Diphosphate  (cytosol)
   Genes: mobA [ECS88_4307] or (mobA [ECS88_4307] and mobB [ECS88_4306])
   MetaNetX MNXR96316

88. Molybdenum cofactor synthase
   2 H+ + Molybdate + Adenylated molybdopterin → AMP + Copper + H2O + Molybdenum cofactor  (cytosol)
   Genes: moeA [ECS88_0844]
   MetaNetX MNXR138626

89. Molybdopterin cytidine dinucleotide synthase
   CTP + H+ + Molybdenum cofactor → Molybdopterin cytosine dinucleotide + Diphosphate  (cytosol)
   Genes: ygfJ [ECS88_3156]
   MetaNetX MNXR138625

90. Molybdopterin guanine dinucleotide synthase
   GTP + H+ + Molybdenum cofactor → Molybdopterin guanine dinucleotide + Diphosphate  (cytosol)
   Genes: mobA [ECS88_4307] or (mobA [ECS88_4307] and mobB [ECS88_4306])
   MetaNetX MNXR138629

91. Tungsten pterin cofactor synthase
   2 H+ + Adenylated molybdopterin + Tungstate → AMP + Copper + H2O + Tungsten binding cofactor  (cytosol)
   Genes: moeA [ECS88_0844]
   MetaNetX MNXR138920

92. Thiazole phosphate synthesis
   ATP + L-Cysteine + 1-deoxy-D-xylulose 5-phosphate + L-Tyrosine → 4-Hydroxy-benzyl alcohol + 4-Methyl-5-(2-phosphoethyl)-thiazole + L-Alanine + AMP + CO2 + H2O + H+ + Diphosphate  (cytosol)
   Genes: iscS [ECS88_2706] and thiF [ECS88_4453] and (thiH [ECS88_4450] and thiG [ECS88_4451]) and thiI [ECS88_0419] and thiS [ECS88_4452]
   MetaNetX MNXR104858

93. Gamma-glutamylcysteine synthetase, EC 6.3.2.2
   ATP + L-Cysteine + L-Glutamate → ADP + Gamma-L-Glutamyl-L-cysteine + H+ + Phosphate  (cytosol)
   Genes: gshA [ECS88_2955]
   Rhea 13285, 13287; KEGG R00894; MetaNetX MNXR100074

94. Glutathione synthetase, EC 6.3.2.3
   ATP + Gamma-L-Glutamyl-L-cysteine + Glycine → ADP + Reduced glutathione + H+ + Phosphate  (cytosol)
   Genes: gshB [ECS88_3229]
   Rhea 13558, 13557; KEGG R00497; MetaNetX MNXR100450

95. Formaldehyde glutathione ligase (spontaneous), EC 4.4.1.22
   Formaldehyde + Reduced glutathione ⇌ Hydroxymethylglutathione  (cytosol)
   Genes: none (spontaneous)
   Rhea 22488, 22490; KEGG R06982; MetaNetX MNXR99239

96. Formaldehyde dehydrogenase, EC 1.1.1.284
   Hydroxymethylglutathione + Nicotinamide adenine dinucleotide ⇌ S-Formylglutathione + H+ + Nicotinamide adenine dinucleotide - reduced  (cytosol)
   Genes: frmA [ECS88_0356]
   Rhea 19985, 19987; KEGG R06983; MetaNetX MNXR99237

97. S-Formylglutathione hydralase, EC 3.1.2.12
   S-Formylglutathione + H2O → Formate + Reduced glutathione + H+  (cytosol)
   Genes: frmC [ECS88_2302] or frmB [ECS88_0355]
   Rhea 14963, 14964; KEGG R00527; MetaNetX MNXR104357

98. Glutathione oxidoreductase, EC 1.8.1.7
   Oxidized glutathione + H+ + Nicotinamide adenine dinucleotide phosphate - reduced ⇌ 2 Reduced glutathione + Nicotinamide adenine dinucleotide phosphate  (cytosol)
   Genes: gor [ECS88_3905]
   Rhea 11740, 11743; KEGG R00115; MetaNetX MNXR100098

99. Glutamyl-tRNA synthetase, EC 6.1.1.17, 6.1.1.24
   ATP + L-Glutamate + TRNA (Glu) → AMP + L-Glutamyl-tRNA(Glu) + Diphosphate  (cytosol)
   Genes: gltX [ECS88_2592]
   KEGG R05578; MetaNetX MNXR100295

100. Glutamyl-tRNA reductase, EC 1.2.1.70
   L-Glutamyl-tRNA(Glu) + H+ + Nicotinamide adenine dinucleotide phosphate - reduced → L-Glutamate 1-semialdehyde + Nicotinamide adenine dinucleotide phosphate + TRNA (Glu)  (cytosol)
   Genes: hemA [ECS88_1278]
   KEGG R04109; MetaNetX MNXR100294

101. Glutamate-1-semialdehyde aminotransferase, EC 5.4.3.8
   L-Glutamate 1-semialdehyde ⇌ 5-Amino-4-oxopentanoate  (cytosol)
   Genes: hemL [ECS88_0165]
   Rhea 14265, 14267; KEGG R02272; MetaNetX MNXR99850

102. Porphobilinogen synthase, EC 4.2.1.24
   2 5-Amino-4-oxopentanoate → 2 H2O + H+ + Porphobilinogen  (cytosol)
   Genes: hemB [ECS88_0366]
   Rhea 24064, 24066; KEGG R00036; MetaNetX MNXR103095

103. Hydroxymethylbilane synthase, EC 2.5.1.61, 4.3.1.8
   H2O + 4 Porphobilinogen → Hydroxymethylbilane + 4 Ammonium  (cytosol)
   Genes: hemC [ECS88_4227]
   Rhea 13187, 13186; KEGG R00084; MetaNetX MNXR100658

104. Uroporphyrinogen-III synthase, EC 4.2.1.75
   Hydroxymethylbilane → H2O + Uroporphyrinogen III  (cytosol)
   Genes: hemD [ECS88_4226]
   Rhea 18966, 18968; KEGG R03165; MetaNetX MNXR105139

105. Uroporphyrinogen methyltransferase, EC 2.1.1.107
   2 S-Adenosyl-L-methionine + Uroporphyrinogen III → 2 S-Adenosyl-L-homocysteine + Dihydrosirohydrochlorin + H+  (cytosol)
   Genes: hemX [ECS88_4225] or cysG [ECS88_3759]
   Rhea 32462, 32461; KEGG R03194; MetaNetX MNXR105137

106. Sirohydrochlorin dehydrogenase (NAD), EC 1.3.1.76
   Dihydrosirohydrochlorin + Nicotinamide adenine dinucleotide → H+ + Nicotinamide adenine dinucleotide - reduced + Sirohydrochlorin  (cytosol)
   Genes: cysG [ECS88_3759]
   Rhea 15613, 15614; KEGG R03947; MetaNetX MNXR104373

107. Sirohydrochlorin cobaltochelatase, EC 4.99.1.3
   Co2+ + Dihydrosirohydrochlorin → Cobalt-precorrin-2 + 2 H+  (cytosol)
   Genes: cysG [ECS88_3759]
   Rhea 26269, 26270; MetaNetX MNXR97796

108. Uroporphyrinogen decarboxylase (uroporphyrinogen III), EC 4.1.1.37
   4 H+ + Uroporphyrinogen III → 4 CO2 + Coproporphyrinogen III  (cytosol)
   Genes: hemE [ECS88_4458]
   Rhea 19868, 19865; KEGG R03197; MetaNetX MNXR105140

109. Coproporphyrinogen oxidase (O2 required), EC 1.3.3.3
   Coproporphyrinogen III + 2 H+ + O2 → 2 CO2 + 2 H2O + Protoporphyrinogen IX  (cytosol)
   Genes: hemF [ECS88_2624]
   Rhea 18257, 18258; KEGG R03220; MetaNetX MNXR96880

110. Protoporphyrinogen oxidase (aerobic), EC 1.3.3.4
   1.5 O2 + Protoporphyrinogen IX → 3 H2O + Protoporphyrin  (cytosol)
   Genes: hemG [ECS88_4298]
   MetaNetX MNXR103128

111. Protoporphyrinogen oxidase (anaerobic), EC 1.3.3.4
   3 Fumarate + Protoporphyrinogen IX → Protoporphyrin + 3 Succinate  (cytosol)
   Genes: hemG [ECS88_4298]
   MetaNetX MNXR103130